Ortholog: proteasome assembly chaperone 3
KEGG ortholog K11877
Symbol: PSMG3, PAC3

## Functional classification
  KEGG Orthology (KO) > Brite Hierarchies > Protein families: genetic information processing > Proteasome
  Proteasome > Eukaryotic proteasome > Assembling factors > Assembling chaperones

## Genes in model organisms
  Homo sapiens (human): PSMG3
  Mus musculus (house mouse): Psmg3
  Arabidopsis thaliana (thale cress): AT5G14710
  Rattus norvegicus (rat): Psmg3
  Danio rerio (zebrafish): psmg3
  Oryza sativa japonica (Japanese rice): 4326804, 4348550

## References
  Hirano Y et al. Cooperation of multiple chaperones required for the assembly of mammalian 20S proteasomes. Mol Cell 24:977-84 (2006) PMID:17189198
